1,4-dihydroxy-2-naphthoate biosynthesis in Bacteroides fragilis (strain YCH46)

Class: Quinol/quinone metabolism

Sub-pathway: 1,4-dihydroxy-2-naphthoate from chorismate
Step 2 of 7: 2-succinyl-5-enolpyruvyl-6-hydroxy-3-cyclohexene-1-carboxylate synthase, gene menD (BF1316), UniProt Q64WR0, EC 2.2.1.9
  isochorismate + 2-oxoglutarate + H(+) = 5-enolpyruvoyl-6-hydroxy-2-succinyl-cyclohex-3-ene-1-carboxylate + CO2 [RHEA:25593]
  Cofactors: Mg(2+), Mn(2+), thiamine diphosphate
  Evidence for the pathway: by sequence model
